Disease: Carey-Fineman-Ziter syndrome
KEGG disease H01908
Category: Congenital malformation

Carey-Fineman-Ziter syndrome (CFZS) is a rare multiple congenital anomalies syndrome defined by a combination of Pierre Robin syndrome and Moebius syndrome, associated with hypotonia and various other malformations. Pierre Robin syndrome is characterized by a triad of micrognathia, glossoptosis and a U-shaped cleft palate. Moebius syndrome is characterized by congenital palsy of the 6th and 7th cranial nerves. It has been reported that autosomal recessive mutations in MYMK cause CFZS. Myomaker, encoded by MYMK, is expressed on the cell surface of myoblasts during fusion. Fusion of myoblasts is essential for the formation of multi-nucleated muscle fibres.

[Genes]
* (CFZS1) MYMK (myomaker, myoblast fusion factor)
* (CFZS2) MYMX (myomixer, myoblast fusion factor)

[Classification]
* Human diseases in ICD-11 classification > 20 Developmental anomalies > Multiple developmental anomalies or syndromes > LD2F  Syndromes with multiple structural anomalies, without predominant body system involvement

[Comment]
* See also H01840 Moebius syndrome.

[Cross-references]
* ICD-11: LD2F.1Y
* MeSH: C536102
* OMIM: 254940 619941

[References]
* Verloes A et al. Mobius sequence, Robin complex, and hypotonia: severe expression of brainstem disruption spectrum versus Carey-Fineman-Ziter syndrome. Am J Med Genet A 127A:277-87 (2004) doi:10.1002/ajmg.a.20687
* Kam K et al. Surgical versus nonsurgical interventions to relieve upper airway obstruction in children with Pierre Robin sequence. Can Respir J 22:171-5 (2015) doi:10.1155/2015/798076
* Di Gioia SA et al. A defect in myoblast fusion underlies Carey-Fineman-Ziter syndrome. Nat Commun 8:16077 (2017) PMID:28681861 [CFZS1]
* Ramirez-Martinez A et al. Impaired activity of the fusogenic micropeptide Myomixer causes myopathy resembling Carey-Fineman-Ziter syndrome. J Clin Invest 132:159002 (2022) PMID:35642635 [CFZS2]
